Glycolysis in Synechocystis sp. (strain ATCC 27184 / PCC 6803 / Kazusa)

Class: Carbohydrate degradation

Sub-pathway: D-glyceraldehyde 3-phosphate and glycerone phosphate from D-glucose
Step 2 of 4: Glucose-6-phosphate isomerase, gene pgi (slr1349), UniProt P52983, EC 5.3.1.9
  alpha-D-glucose 6-phosphate = beta-D-fructose 6-phosphate [RHEA:11816]
  Location: Cytoplasm
  Evidence for the pathway: by sequence model
Step 3 of 4: ATP-dependent 6-phosphofructokinase 1, gene pfkA1 (sll1196), UniProt P72830, EC 2.7.1.11
  beta-D-fructose 6-phosphate + ATP = beta-D-fructose 1,6-bisphosphate + ADP + H(+) [RHEA:16109]
  Cofactors: Mg(2+)
  Location: Cytoplasm
  Evidence for the pathway: by sequence model
Step 3 of 4: ATP-dependent 6-phosphofructokinase 2, gene pfkA2 (sll0745), UniProt Q55988, EC 2.7.1.11
  beta-D-fructose 6-phosphate + ATP = beta-D-fructose 1,6-bisphosphate + ADP + H(+) [RHEA:16109]
  Cofactors: Mg(2+)
  Location: Cytoplasm
  Evidence for the pathway: by sequence model
Step 4 of 4: Fructose-bisphosphate aldolase class 2, gene fbaA (sll0018), UniProt Q55664, EC 4.1.2.13
  beta-D-fructose 1,6-bisphosphate = D-glyceraldehyde 3-phosphate + dihydroxyacetone phosphate [RHEA:14729]
  Cofactors: Zn(2+)
Step 4 of 4: Fructose-bisphosphate aldolase class 1, gene fda (slr0943), UniProt P74309, EC 4.1.2.13
  beta-D-fructose 1,6-bisphosphate = D-glyceraldehyde 3-phosphate + dihydroxyacetone phosphate [RHEA:14729]

Sub-pathway: D-glyceraldehyde 3-phosphate from glycerone phosphate
Step 1 of 1: Triosephosphate isomerase, gene tpiA (slr0783), UniProt Q59994, EC 5.3.1.1
  D-glyceraldehyde 3-phosphate = dihydroxyacetone phosphate [RHEA:18585]
  Location: Cytoplasm
  Evidence for the pathway: by sequence model

Sub-pathway: pyruvate from D-glyceraldehyde 3-phosphate
Step 1 of 5: Glyceraldehyde-3-phosphate dehydrogenase 1, gene gap1 (slr0884), UniProt P49433, EC 1.2.1.12
  D-glyceraldehyde 3-phosphate + phosphate + NAD(+) = (2R)-3-phospho-glyceroyl phosphate + NADH + H(+) [RHEA:10300]
  Location: Cytoplasm
  Function: Catalyzes the oxidative phosphorylation of glyceraldehyde 3-phosphate (G3P) to 1,3-bisphosphoglycerate (BPG) using the cofactor NAD. The first reaction step involves the formation of a hemiacetal intermediate between G3P and a cysteine residue, and this hemiacetal intermediate is then oxidized to a thioester, with concomitant reduction of NAD to NADH. The reduced NADH is then exchanged with the second NAD, and the thioester is attacked by a nucleophilic inorganic phosphate to produce BPG.
  Evidence for the pathway: curator inference
Step 1 of 5: Glyceraldehyde-3-phosphate dehydrogenase 2, gene gap2 (sll1342), UniProt P80505, EC 1.2.1.59
  D-glyceraldehyde 3-phosphate + phosphate + NADP(+) = (2R)-3-phospho-glyceroyl phosphate + NADPH + H(+) [RHEA:10296] PMID:9226260
  D-glyceraldehyde 3-phosphate + phosphate + NAD(+) = (2R)-3-phospho-glyceroyl phosphate + NADH + H(+) [RHEA:10300] PMID:9226260
  Location: Cytoplasm
  Function: Involved in photosynthetic carbon assimilation. Catalyzes the NAD(P)-dependent oxidative phosphorylation of glyceraldehyde 3-phosphate (G3P) to 1,3-bisphosphoglycerate (BPG). The first reaction step involves the formation of a hemiacetal intermediate between G3P and a cysteine residue, and this hemiacetal intermediate is then oxidized to a thioester, with concomitant reduction of NAD to NADH. The reduced NADH is then exchanged with the second NAD, and the thioester is attacked by a nucleophilic inorganic phosphate to produce BPG. It can use both NADP and NAD.
  Evidence for the pathway: curator inference
Step 2 of 5: Phosphoglycerate kinase, gene pgk (slr0394), UniProt P74421, EC 2.7.2.3
  (2R)-3-phosphoglycerate + ATP = (2R)-3-phospho-glyceroyl phosphate + ADP [RHEA:14801]
  Location: Cytoplasm
Step 3 of 5: 2,3-bisphosphoglycerate-independent phosphoglycerate mutase, gene gpmI (slr1945), UniProt P74507, EC 5.4.2.12
  (2R)-2-phosphoglycerate = (2R)-3-phosphoglycerate [RHEA:15901]
  Cofactors: Mn(2+)
  Function: Catalyzes the interconversion of 2-phosphoglycerate and 3-phosphoglycerate.
  Evidence for the pathway: by sequence model
Step 4 of 5: Enolase, gene eno (slr0752), UniProt P77972, EC 4.2.1.11
  (2R)-2-phosphoglycerate = phosphoenolpyruvate + H2O [RHEA:10164]
  Cofactors: Mg(2+)
  Location: Cytoplasm. Secreted. Cell surface
  Evidence for the pathway: by sequence model
Step 5 of 5: Pyruvate kinase 1, gene pyk1 (sll0587), UniProt Q55863, EC 2.7.1.40
  pyruvate + ATP = phosphoenolpyruvate + ADP + H(+) [RHEA:18157]
  Cofactors: Mg(2+), K(+)
Step 5 of 5: Pyruvate kinase 2, gene pyk2 (sll1275), UniProt P73534, EC 2.7.1.40
  pyruvate + ATP = phosphoenolpyruvate + ADP + H(+) [RHEA:18157]
  Cofactors: Mg(2+), K(+)
